Organism: Vibrio alginolyticus

Member: Sucrose-6-phosphate hydrolase, gene scrB, UniProt P13394, EC 3.2.1.26
  Hydrolysis of terminal non-reducing beta-D-fructofuranoside residues in beta-D-fructofuranosides.
  Location: Cytoplasm

Pathway: sucrose metabolism (glycan biosynthesis) in Vibrio alginolyticus.
